chloroplastic oxoene reductase
KEGG ortholog K00224
Symbol: CEQORH
EC: 1.3.1.-

Reactions catalysed
9-Hydroxy-12-oxo-10(E),15(Z)-octadecadienoic acid + NADPH + H+ <=> 9-Hydroxy-12-oxo-15(Z)-octadecenoic acid + NADP+ (R12141)

Pathways
alpha-Linolenic acid metabolism (map00592)
Biosynthesis of secondary metabolites (map01110)

Genes in model organisms
Arabidopsis thaliana (thale cress): AT4G13010
Oryza sativa japonica (Japanese rice): 107276584, 4335574, 4335575, 4335599, 4347491, 4347496

References
Curien G et al. The chloroplast membrane associated ceQORH putative quinone oxidoreductase reduces long-chain, stress-related oxidized lipids. Phytochemistry 122:45-55 (2016) doi:10.1016/j.phytochem.2015.11.015
